RPS27L (Homo sapiens): relations recorded in Comparative Toxicogenomics Database
Pathway Commons computed the links between genes from records about chemicals. Many just mean that two genes share a chemical or a treatment in the cited papers.

RPS27L has its expression controlled by FGF2 [PMID 37664457]; NOG [PMID 27188386]; TP53 [PMID 15016801, 16260627].
RPS27L has its state changed by AQP7 [PMID 11972053, 32406909]; AQP9 [PMID 11972053, 19341753, 32406909]; AS3MT [PMID 28537708, 32406909]; CTSL [PMID 23968587, 32406909]; GSTO1 [PMID 16930657, 32406909]; PNP [PMID 12928150, 19248796, 32406909]; SLCO1B1 [PMID 16479312, 32406909].
RPS27L is affected by (-)-demecolcine [PMID 23649840]; 17beta-estradiol [PMID 23019147]; 17beta-hydroxy-17-methylestra-4,9,11-trien-3-one [PMID 17010196]; 2,3,7,8-tetrachlorodibenzodioxine [PMID 17942748, 19684285]; 2-methylcholine [PMID 21179406]; 4,4'-sulfonyldiphenol [PMID 34186270]; 5-aza-2'-deoxycytidine [PMID 23300844]; 5-fluorouracil [PMID 16557594, 18056458]; Bisphenol B [PMID 34186270]; Delta(9)-tetrahydrocannabinol [PMID 29691375]; Gold [PMID 25523186]; Lactic Acid [PMID 30851411]; Rosiglitazone [PMID 25596134]; Selenium [PMID 19244175]; Vincristine [PMID 23649840]; acrolein [PMID 32699268]; adefovir pivoxil [PMID 25596134]; aflatoxin B1 [PMID 15890375, 22100608, 25378103, 33354967]; alpha-pinene [PMID 32699268]; aristolochic acid A [PMID 33212167]; arsenite(3-) [PMID 32406909]; azoxystrobin [PMID 33512557]; benzo[a]pyrene [PMID 19770486, 20106945, 21632981, 21964900, 22316170, 22610609]; benzo[a]pyrene diol epoxide I [PMID 19150397]; bis(2-chloroethyl) sulfide [PMID 25102026].
RPS27L is affected by bis(2-ethylhexyl) phthalate [PMID 31163220]; bisphenol A [PMID 20678512, 25181051, 30903817, 32145629, 32156529, 33376534 and 2 more]; bisphenol F [PMID 34186270]; cadmium atom [PMID 35301059]; cadmium dichloride [PMID 25596134]; carbamazepine [PMID 25979313]; chloroacetaldehyde [PMID 25596134]; chloropicrin [PMID 26352163]; cidofovir anhydrous [PMID 25596134]; cisplatin [PMID 21532991, 23300844, 25596134, 27392435]; copper(II) sulfate [PMID 19549813]; crocidolite asbestos [PMID 29523930]; cycloheximide [PMID 19684285]; cyclosporin A [PMID 25562108, 25596134]; dicrotophos [PMID 28302478]; dioxygen [PMID 25596134]; diuron [PMID 35967413]; dorsomorphin [PMID 27188386]; doxorubicin [PMID 18056458, 25529476]; ethyl methanesulfonate [PMID 23649840]; etoposide [PMID 18056458]; formaldehyde [PMID 23649840]; ifosfamide [PMID 25596134]; ivermectin [PMID 32959892]; mercury dibromide [PMID 26272509, 27188386].
RPS27L is affected by methyl methanesulfonate [PMID 23649840]; ozone [PMID 32699268]; paracetamol [PMID 21420995]; phenobarbital [PMID 19159669]; phenylmercury acetate [PMID 26272509, 27188386]; picoxystrobin [PMID 33512557]; potassium bromate [PMID 30559759]; pyrimidifen [PMID 33512557]; ribonucleotide; rotenone [PMID 33512557]; sirolimus [PMID 21245298]; sodium arsenite [PMID 30528433]; succimer [PMID 26378955]; sunitinib [PMID 31533062]; tert-butyl hydroperoxide [PMID 15336504]; testosterone [PMID 33359661]; thapsigargin [PMID 22378314]; thimerosal [PMID 27188386]; tunicamycin [PMID 22378314]; urethane [PMID 28818685]; ursodeoxycholic acid [PMID 18422935]; valproic acid [PMID 19101580, 23179753, 24935251, 25979313, 26272509, 27188386]; volatile organic compound [PMID 32699268]; vorinostat [PMID 27188386].
RPS27L is in a complex with G3BP1; TP73.